Organism: Mus musculus

Receptors in cell-cell communication lists:
- Il6st (Interleukin-6 receptor subunit beta): listed by Baccin 2020, Cain 2020, CellTalkDB, ConnectomeDB2025, Ding 2016, NicheNet v1, OmniPath ligrecextra, Skelly 2018, Yuzwa 2016; inferred from the human pair; stimulation; Cytokine; secreted ligand; curators' verdict: correct; PMID 30373773, 1542794, 10854424, 10997905, 16051226, 8999038, 33961781, 9143707
- Lifr (Leukemia inhibitory factor receptor): listed by Baccin 2020, Cain 2020, CellTalkDB, ConnectomeDB2025, Ding 2016, NicheNet v1, OmniPath ligrecextra, Skelly 2018, Yuzwa 2016; inferred from the human pair; stimulation; Cytokine; secreted ligand; curators' verdict: correct; PMID 20051625, 10854424, 10997905, 1536831, 1542794, 16051226, 8999038
- Osmr (Oncostatin-M-specific receptor subunit beta): listed by Baccin 2020, Cain 2020, CellTalkDB, ConnectomeDB2025, Ding 2016, NicheNet v1, Skelly 2018, Yuzwa 2016; inferred from the human pair; Cytokine; secreted ligand; curators' verdict: correct; PMID 20051625, 10997905, 8999038
- Egfr (Epidermal growth factor receptor): listed by CellTalkDB; PMID 27110918
- G3X8V6: listed by OmniPath ligrecextra; stimulation; PMID 10997905, 8999038, 10854424, 16286453, 23331499
- Il11ra1 (Interleukin-11 receptor subunit alpha-1): listed by CellTalkDB; PMID 7957045
- Il6st+Lifr: listed by LIANA mouse consensus
- Il6st+Osmr: listed by LIANA mouse consensus
- Lifr+Il6st: listed by CellChatDB v2; [this ligand] signalling; secreted signaling; KEGG: mmu04060
- Osmr+Il6st: listed by CellChatDB v2; [this ligand] signalling; secreted signaling; KEGG: mmu04060

Ligand: Osm
Protein name: Oncostatin-M